Coagulation factor X (gene F10, UniProt P00743, BMDBP01312)

Organism: Bos taurus
Type: enzyme
EC: 3.4.21.6
General function: Involved in calcium ion binding
Specific function: Factor Xa is a vitamin K-dependent glycoprotein that converts prothrombin to thrombin in the presence of factor Va, calcium and phospholipid during blood clotting.

Reactions
Prothrombin => Thrombin

Pathways
Coagulation (SMP0119377)

Associated metabolites
Calcium